Relations of Homo sapiens TBC1D27P in Comparative Toxicogenomics Database, through Pathway Commons

TBC1D27P is affected by (-)-demecolcine [PMID 23649840]; Aflatoxin B2 alpha [PMID 30157460]; Vincristine [PMID 23649840]; cadmium atom [PMID 35301059]; ethyl methanesulfonate [PMID 23649840]; formaldehyde [PMID 23649840]; methyl methanesulfonate [PMID 23649840].